CBLC: pathway-derived functional interactions
Reactome functional interaction network. Organism: Homo sapiens.

CBLC acts on [catalysis] ERBB2, ERBB4.
CBLC is inhibited by (-) [inhibition] SPRY2.